# AT4G10950, SGNH hydrolase-type esterase superfamily protein (Arabidopsis thaliana)

Lipid-related gene in the LIPID MAPS Proteome Database (LMP011278). Gene ID 826694. UniProt F4JN67.

Synonyms: F25I24.160; F25I24_160
GO function: hydrolase activity, acting on ester bonds (IEA)
GO process: lipid metabolic process (IEA)
Domains: Lipase, GDSL